4-hydroxybenzoate biosynthesis IV (plants) (MetaCyc pathway; reactions matched in BKMS-react)

1. 4-coumarate + H2O = 4-hydroxybenzaldehyde + acetate
   enzyme:  (EC 3.7.1)
   note: natural substrates
   ids: MetaCyc RXN-8871
2. 4-hydroxybenzaldehyde + NAD+ + H2O = 4-hydroxybenzoate + NADH + H+
   enzyme: benzaldehyde dehydrogenase (NAD+) (EC 1.2.1.28) [Homo sapiens ALDH1A1, ALDH1B1, ALDH3A1, ALDH3B1; Mus musculus Aldh1a1, Aldh1b1, Aldh3a1, Aldh3b1; Bacillus subtilis subsp. subtilis str. 168 yfmT]; aryl-aldehyde dehydrogenase (EC 1.2.1.29); aldehyde dehydrogenase (NAD+) (EC 1.2.1.3) [Homo sapiens ALDH1A1, ALDH1B1, ALDH3A2, ALDH3B2, ALDH7A1, ALDH9A1, ALDH2; Mus musculus Aldh1a1, Aldh1a7, Aldh1b1, Aldh3a2, Aldh3b2, Aldh3b3, Aldh7a1, Aldh9a1, Aldh2; Saccharomyces cerevisiae S288C ALD2, ALD3, HFD1; Arabidopsis thaliana ALDH22A1, ALDH2B4, ALDH2B7, ALDH2C4, ALDH3F1, ALDH3H1, ALDH3I1, ALDH7B4; Bacillus subtilis subsp. subtilis str. 168 ywdH, aldX, dhaS, aldY]; 4-hydroxybenzaldehyde dehydrogenase (NAD+) (EC 1.2.1.64) [Saccharomyces cerevisiae S288C HFD1]; salicylaldehyde dehydrogenase (EC 1.2.1.65); vanillin dehydrogenase (EC 1.2.1.67) [Bacillus subtilis subsp. subtilis str. 168 yfmT]; 4-hydroxybenzaldehyde dehydrogenase (NADP+) (EC 1.2.1.96)
   note: natural substrates
   ids: KEGG R01293; MetaCyc HYDROXYBENZALDEHYDE-OXIDATION-NAD-RXN,RXN-13394_WOP; SABIO-RK 1508; BRENDA BR29420
Gene names in square brackets are Swiss-Prot proteins with that EC number.